Candidate Homo sapiens genes, from OCR of the figure and alias matching: LTBR, CD40, BCR, RELA

Caption: Canonical and noncanonical NF-κB signaling pathways. The canonical NF-κB pathway responds to signals from diverse receptors, including pattern-recognition receptors (PRRs) present on cell surface or intracellular environment, TNF receptors (TNFRs), other cytokine receptors, as well as T cell receptor (TCR) and B cell receptor (BCR). The noncanonical NF-κB pathway is activated by a selective subset of TNFR superfamily members. Canonical NF-κB signaling involves activation of the trimeric IKK complex by the MAP3 K TAK1, IKK-mediated IκBα phosphorylation and subsequent degradation, and nuclear translocation of the prototypical NF-κB heterodimer RelA/p50. Noncanonical NF-κB signaling relies on NF-κB inducing kinase (NIK), which together with IKKα mediate phosphorylation and processing of p100, causing generation of p52 and nuclear translocation of p52/RelB complex. Compared with the pleotropic roles of canonical pathway, noncanonical NF-κB has more specific functions. PRR pattern-recognition receptors, TNFR TNF receptor, TCR T cell receptor, BCR B cell receptor, NIK NF-κB inducing kinase
Paper: NF-κB in inflammation and renal diseases. Haisong Zhang, et al. Cell Biosci. 2015;5:63. PMC4647710, F2
Pathway figure: Canonical and noncanonical NFKB signaling pathways
